Ortholog: Roseolovirus DNA primase
KEGG ortholog K25249
Symbol: U43
EC: 2.7.7.-

[Pathways]
- Viral replication (map03240)
